L-tryptophan biosynthesis in Pseudomonas fluorescens (strain SBW25)

Class: Amino-acid biosynthesis

Sub-pathway: L-tryptophan from chorismate
Step 2 of 5: Anthranilate phosphoribosyltransferase, gene trpD (PFLU_5559), UniProt C3K308, EC 2.4.2.18
  N-(5-phospho-beta-D-ribosyl)anthranilate + diphosphate = 5-phospho-alpha-D-ribose 1-diphosphate + anthranilate [RHEA:11768]
  Cofactors: Mg(2+)
  Evidence for the pathway: by sequence model
Step 3 of 5: N-(5'-phosphoribosyl)anthranilate isomerase, gene trpF (PFLU_4188), UniProt C3JZS5, EC 5.3.1.24
  N-(5-phospho-beta-D-ribosyl)anthranilate = 1-(2-carboxyphenylamino)-1-deoxy-D-ribulose 5-phosphate [RHEA:21540]
  Evidence for the pathway: by sequence model
Step 4 of 5: Indole-3-glycerol phosphate synthase, gene trpC (PFLU_5558), UniProt C3K307, EC 4.1.1.48
  1-(2-carboxyphenylamino)-1-deoxy-D-ribulose 5-phosphate + H(+) = (1S,2R)-1-C-(indol-3-yl)glycerol 3-phosphate + CO2 + H2O [RHEA:23476]
  Evidence for the pathway: by sequence model
Step 5 of 5: Tryptophan synthase alpha chain, gene trpA (PFLU_0035), UniProt C3K568, EC 4.2.1.20
  (1S,2R)-1-C-(indol-3-yl)glycerol 3-phosphate + L-serine = D-glyceraldehyde 3-phosphate + L-tryptophan + H2O [RHEA:10532]
  Evidence for the pathway: by sequence model
